# OTUB1
Type: protein
Organism: Homo sapiens
Identifier: Q96FW1
Protein name: Ubiquitin thioesterase OTUB1

Curated causal relations that act on it:
1. CSNK2A1 (Casein kinase II subunit alpha) up-regulates the activity of OTUB1 by phosphorylation at Ser16 (QKQEPLGsDSEGVNC).
  Evidence (PMID 34785775): Casein kinase 2 (CK2)-dependent phosphorylation of OTUB1 at Ser16 played a critical role in ODN- and cathepsin K siRNA-mediated p53 stabilization.  Furthermore, although OTUB1 dramatically induced p53 deubiquitination, its mutant (S16A) and deletion mutant did not have this effec